MIBiG BGC0002410: frankobactin A1, frankobactin A2, frankobactin A3, frankobactin B1 and 3 more

Organism: Frankia sp. CH37 (NCBI taxon 683308)
Biosynthetic class: NRPS, Type I
Locus: JADBID010000001.1, positions 4759675-4779517
Annotation: completeness unknown, quality questionable.

Compounds
frankobactin A1: SMILES C[C@@H](O)[C@@H](NC(=O)CCNC(=O)[C@@H]1COC(C2=CC=CC=C2O)=N1)C(=O)N(C)[C@@H](CCCNO)C(=O)N[C@@H](CCCN)C(=O)N[C@@H](CCCN(O)C=O)C(=O)O; database ids npatlas:NPA033069
frankobactin A2: SMILES C[C@H]1OC(=O)[C@H](CCCN(O)C=O)NC(=O)[C@H](CCCN)NC(=O)[C@H](CCCNO)N(C)C(=O)[C@@H]1NC(=O)CCNC(=O)[C@@H]1COC(C2=CC=CC=C2O)=N1; database ids npatlas:NPA033070
frankobactin A3: SMILES C[C@@H](O)[C@@H](NC(=O)CCNC(=O)[C@H](CO)NC(=O)C1=CC=CC=C1O)C(=O)N(C)[C@@H](CCCNO)C(=O)N[C@@H](CCCN)C(=O)N[C@@H](CCCN(O)C=O)C(=O)O; database ids npatlas:NPA033071
frankobactin B1: SMILES C[C@@H](O)[C@@H](NC(=O)CNC(=O)[C@@H]1COC(C2=CC=CC=C2O)=N1)C(=O)N(C)[C@@H](CCCNO)C(=O)N[C@@H](CCCN)C(=O)N[C@@H](CCCN(O)C=O)C(=O)O; database ids npatlas:NPA033072
frankobactin B2: SMILES C[C@H]1OC(=O)[C@H](CCCN(O)C=O)NC(=O)[C@H](CCCN)NC(=O)[C@H](CCCNO)N(C)C(=O)[C@@H]1NC(=O)CNC(=O)[C@@H]1COC(C2=CC=CC=C2O)=N1; database ids npatlas:NPA033073
frankobactin B3: SMILES C[C@@H](O)[C@@H](NC(=O)CNC(=O)[C@H](CO)NC(=O)C1=CC=CC=C1O)C(=O)N(C)[C@@H](CCCNO)C(=O)N[C@@H](CCCN)C(=O)N[C@@H](CCCN(O)C=O)C(=O)O; database ids npatlas:NPA033074
frankobactin C1: SMILES CC(=O)N(O)CCC[C@H](NC(=O)[C@H](CCCN)NC(=O)[C@H](CCCNO)N(C)C(=O)[C@H](NC(=O)CCNC(=O)[C@@H]1COC(C2=CC=CC=C2O)=N1)[C@@H](C)O)C(=O)O; database ids npatlas:NPA033075

Genes, in cluster order
IHE48_18560 (MBE3202939.1; 315 aa, + strand): methionyl-tRNA formyltransferase. predicted role: biosynthetic, additional
IHE48_18565 (MBE3202940.1; 330 aa, - strand): iron-siderophore ABC transporter substrate-binding protein. predicted role: transport
IHE48_18570 (MBE3202941.1; 601 aa, - strand): AMP-binding protein. predicted role: biosynthetic, additional; domain order AMP-binding
IHE48_18575 (MBE3202942.1; 1782 aa, - strand): non-ribosomal peptide synthetase. predicted role: biosynthetic; domain order PP-binding - Heterocyclization - AMP-binding - PCP
IHE48_18580 (MBE3202943.1; 86 aa, - strand): MbtH family protein. predicted role: biosynthetic, additional
IHE48_18585 (MBE3202944.1; 643 aa, - strand): ABC transporter ATP-binding protein. predicted role: transport
IHE48_18590 (MBE3202945.1; 597 aa, - strand): ABC transporter ATP-binding protein. predicted role: transport
IHE48_18595 (MBE3202946.1; 379 aa, - strand): iron chelate uptake ABC transporter family permease subunit. predicted role: transport
IHE48_18600 (MBE3202947.1; 358 aa, - strand): iron chelate uptake ABC transporter family permease subunit. predicted role: transport
IHE48_18605 (MBE3202948.1; 326 aa, + strand): ABC transporter ATP-binding protein. predicted role: transport
IHE48_18610 (97 aa, - strand): chorismate-binding protein
IHE48_18615 (MBE3202949.1; 463 aa, + strand): lysine N(6)-hydroxylase/L-ornithine N(5)-oxygenase family protein. predicted role: biosynthetic; domains Orn_monoox, Pyr_redox_2

References: PMID 33789052, doi:10.1021/acs.jnatprod.0c01291